# activated RNA polymerase II transcriptional coactivator p15
KEGG ortholog K25815
Symbol: SUB1

[Functional classification]
  KEGG Orthology (KO) > Brite Hierarchies > Protein families: genetic information processing > Transcription machinery
  Transcription machinery > Eukaryotic type > RNA polymerase II system > Coactivators > Others

[Genes in model organisms]
  Homo sapiens (human): SUB1
  Mus musculus (house mouse): Sub1
  Drosophila melanogaster (fruit fly): Ssb-c31a
  Caenorhabditis elegans (nematode): T13F2.2
  Saccharomyces cerevisiae (budding yeast): SUB1
  Arabidopsis thaliana (thale cress): KELP, KIWI
  Rattus norvegicus (rat): Sub1
  Danio rerio (zebrafish): sub1a
  Oryza sativa japonica (Japanese rice): 4327671, 4329646

[References]
  Kretzschmar M et al. A novel mediator of class II gene transcription with homology to viral immediate-early transcriptional regulators. Cell 78:525-34 (1994) PMID:8062392
